Participants:
- 4beta-hydroxycholesterol [4β-hydroxycholesterol]: CHEBI:85778; formula C27H46O2, charge 0; SMILES CC(C)CCC[C@@H](C)[C@H]1CC[C@H]2[C@@H]3CC=C4[C@@H](O)[C@@H](O)CC[C@]4(C)[C@H]3CC[C@]12C
- O2 [dioxygen]: CHEBI:15379; formula O2, charge 0; SMILES O=O
- 2 x reduced [adrenodoxin]: GENERIC:9998; reactive part [2Fe-2S](1+) (CHEBI:33738)
- 2 x H(+) [hydron]: CHEBI:15378; formula H, charge 1; SMILES [H+]
- (25R)-4beta,26-dihydroxycholesterol [(25R)-4β,26-dihydroxycholesterol]: CHEBI:86113; formula C27H46O3, charge 0; SMILES C[C@@H](CO)CCC[C@@H](C)[C@H]1CC[C@H]2[C@@H]3CC=C4[C@@H](O)[C@@H](O)CC[C@]4(C)[C@H]3CC[C@]12C
- H2O [water]: CHEBI:15377; formula H2O, charge 0; SMILES O
- 2 x oxidized [adrenodoxin]: GENERIC:9999; reactive part [2Fe-2S](2+) (CHEBI:33737)
Reaction SMILES (left to right): [H][C@@]12C/C=C3/[C@@H](O)[C@@H](O)CC[C@]3(C)[C@@]1([H])CC[C@@]1(C)[C@@]2([H])CC[C@]1([H])[C@H](C)CCCC(C)C.S1[Fe]S[Fe+]1.S1[Fe]S[Fe+]1.O=O.[H+].[H+]>>[H][C@@]12C/C=C3/[C@@H](O)[C@@H](O)CC[C@]3(C)[C@@]1([H])CC[C@@]1(C)[C@@]2([H])CC[C@]1([H])[C@H](C)CCC[C@@H](C)CO.S1[Fe+]S[Fe+]1.S1[Fe+]S[Fe+]1.[H]O[H]
Status: approved, chemically balanced.

Enzymes curated in Swiss-Prot (4 proteins, 4 organisms):
- Homo sapiens (Human): CYP27A1, Sterol 26-hydroxylase, mitochondrial (Q02318; physiological direction left-to-right; experimental; PMID:12077124)
- Mus musculus (Mouse): Cyp27a1, Sterol 26-hydroxylase, mitochondrial (Q9DBG1; physiological direction left-to-right; by similarity)
- Oryctolagus cuniculus (Rabbit): CYP27A1, Sterol 26-hydroxylase, mitochondrial (P17177; physiological direction left-to-right; by similarity)
- Rattus norvegicus (Rat): Cyp27a1, Sterol 26-hydroxylase, mitochondrial (P17178; physiological direction left-to-right; by similarity)

Literature: PMID:12077124

These participants make up RHEA:46428: 4beta-hydroxycholesterol + 2 reduced [adrenodoxin] + O2 + 2 H(+) = (25R)-4beta,26-dihydroxycholesterol + 2 oxidized [adrenodoxin] + H2O
